Richards2016 - Genome-scale metabolic reconstruction of Methanococcus maripaludis (iMR539) (BioModels BIOMD0000001099): Sphingolipid Biosynthesis
Organism: Methanococcus maripaludis
1 reaction and 1 gene.

1. 6-Carboxyhexanoyl-CoA:L-alanine C-carboxyhexanoyltransferase, EC 2.3.1.47
   H+ + L-Alanine + Pimeloyl-CoA -> CO2 + CoA + 8-Amino-7-oxononanoate  (cytosol)
   Genes: MMP1574